Subunit: VAMP2
Organism: Homo sapiens

Complexes listed under this subunit:
1. VAMP2 x2 [PDB; PDB:9ckx]
2. PRKCZ-VAMP2-WDFY2 complex: VAMP2, PRKCZ, WDFY2 [CORUM; PMID 17313651]
3. HT_DM_Cluster162: SNAP29, VAMP1, STX17, VAMP2, VAMP3 [Compleat; PMID 22036573]
4. SNARE complex (VAMP2, SNAP25, STX13): SNAP25, VAMP2, STX12 [CORUM, Compleat; PMID 14769786]
5. SNARE complex (STX11, VAMP2, SNAP23): SNAP23, STX11, VAMP2 [CORUM, Compleat; PMID 10036234]
6. SNARE complex (STX4, SNAP23, VAMP2): SNAP23, VAMP2, STX4 [CORUM, Compleat; PMID 16920918, 15363411]
7. SNARE complex (VAMP2, SNAP25, STX1a, CPLX2): SNAP25, VAMP2, STX1A, CPLX2 [CORUM, Compleat; PMID 7553862]
8. SNARE complex (VAMP2, SNAP25, STX1a, CPLX1): CPLX1, SNAP25, VAMP2, STX1A [CFinder, CORUM, Compleat; PMID 7553862]
9. SNARE_complex: SNAP25, VAMP2, STX1A [ComplexPortal, SIGNOR; PMID 29139159, 26635000, 37848589, 14755292, 20798282]
10. SNARE complex (SNAP25, VAMP3, VAMP2, NAPB, STX13): SNAP25, VAMP2, VAMP3, STX12, NAPB [CORUM, Compleat; PMID 9817754]
11. SNARE complex (VAMP2, SNAP25, STX1a, CPLX1, CPLX3): CPLX1, SNAP25, VAMP2, STX1A, CPLX3 [CORUM, Compleat; PMID 15911881]
12. SNARE complex (VAMP2, SNAP25, STX1a, CPLX3, CPLX4): SNAP25, VAMP2, STX1A, CPLX4, CPLX3 [CORUM, Compleat; PMID 15911881]
13. SNARE complex STX1B-SNAP25-VAMP2: SNAP25, STX1B, VAMP2 [ComplexPortal; PMID 29139159, 26635000, 14755292, 37848589, 20798282]
14. SNARE complex (VAMP2, SNAP25, STX1a, STX3, CPLX1, CPLX3, CPLX4): CPLX1, SNAP25, VAMP2, STX3, STX1A, CPLX4, CPLX3 [CORUM, Compleat; PMID 15911881]